# Furosemide
KEGG compound C07017

[Properties]
- Formula: C12H11ClN2O5S
- Exact mass: 330.0077
- Mol weight: 330.74

[Comment]
- Same as: D00331

[Cross-references]
- CAS: 54-31-9
- PubChem: 9229
- PDB-CCD: FUN[PDBj]
